fam43b (ZFIN:ZDB-GENE-040912-11)
Organism: Danio rerio
Type: Gene Ontology causal activity model

Annotated activities:
- fam43b acts causally upstream of or within vasculature development [mutant phenotype: PMID 19542019]
- fam43b has no recorded molecular function [no data found: GO_REF:0000015]
Other statements:
- fam43b has no recorded location [no data found: GO_REF:0000015]